Text mining of the figure suggests these Homo sapiens genes: SRC, TPX2, GC
Text mining of the figure suggests these Mus musculus genes: Src, Tpx2, Gc

Caption: Schematic representation of GC mitotic partitioning and its functional connections with the regulation of mitosis. During the cell cycle, the GC undergoes sequential and reversible disassembly steps. During G2, the Golgi complex is unlinked process thanks to the action of BARS and the phosphorylation of GRASP65 by JNK2 and GRASP55 by ERK1. The G2-specific unlinking is required to activate a Src/Aurora-A mediated pathway to induce centrosome maturation and enter mitosis. After mitosis onset, the Golgi stacks are further disassembled into dispersed vesicles and clusters. Stack disassembly removes a steric hindrance that could hamper spindle formation; the GM130/TPX2/Aurora-A pathway is activated to aid in spindle formation and orientation. In addition, a set of Golgi-structural proteins relocates to the spindle and is repurposed for its proper formation. In turn, the spindle mediates the inheritance of ribbon factors for GC reformation at mitotic exit.
Paper: Functional Coordination among the Golgi Complex, the Centrosome and the Microtubule Cytoskeleton during the Cell Cycle. Fabiola Mascanzoni, et al. Cells. 2022 Feb;11(3):354. PMC8834581, F3
Pathway figure: Functional Coordination among the Golgi Complex, the Centrosome and the Microtubule Cytoskeleton during the Cell Cycle
